PathWhiz transport with no transporter recorded (Bos taurus)

PE(18:2(9Z,12Z)/22:5(7Z,10Z,13Z,16Z,19Z)): Endoplasmic Reticulum Membrane => Mitochondrial membrane
PC(18:2(9Z,12Z)/22:5(7Z,10Z,13Z,16Z,19Z)): Endoplasmic Reticulum Membrane <=> Mitochondrial membrane
PE(18:2(9Z,12Z)/22:6(4Z,7Z,10Z,13Z,16Z,19Z)): Mitochondrial Inner Membrane => Mitochondrial membrane
PE(18:2(9Z,12Z)/22:6(4Z,7Z,10Z,13Z,16Z,19Z)): Endoplasmic Reticulum Membrane => Mitochondrial membrane
PC(18:2(9Z,12Z)/22:6(4Z,7Z,10Z,13Z,16Z,19Z)): Endoplasmic Reticulum Membrane <=> Mitochondrial membrane
PE(18:2(9Z,12Z)/24:0): Mitochondrial Inner Membrane => Mitochondrial membrane
PE(18:2(9Z,12Z)/24:0): Endoplasmic Reticulum Membrane => Mitochondrial membrane
PC(18:2(9Z,12Z)/24:0): Endoplasmic Reticulum Membrane <=> Mitochondrial membrane
PE(18:2(9Z,12Z)/24:1(15Z)): Mitochondrial Inner Membrane => Mitochondrial membrane
PE(18:2(9Z,12Z)/24:1(15Z)): Endoplasmic Reticulum Membrane => Mitochondrial membrane
PC(18:2(9Z,12Z)/24:1(15Z)): Endoplasmic Reticulum Membrane <=> Mitochondrial membrane
PE(18:3(6Z,9Z,12Z)/18:3(6Z,9Z,12Z)): Mitochondrial Inner Membrane => Mitochondrial membrane
PE(18:3(6Z,9Z,12Z)/18:3(6Z,9Z,12Z)): Endoplasmic Reticulum Membrane => Mitochondrial membrane
PC(18:3(6Z,9Z,12Z)/18:3(6Z,9Z,12Z)): Endoplasmic Reticulum Membrane <=> Mitochondrial membrane
PE(18:3(6Z,9Z,12Z)/18:3(9Z,12Z,15Z)): Mitochondrial Inner Membrane => Mitochondrial membrane
PE(18:3(6Z,9Z,12Z)/18:3(9Z,12Z,15Z)): Endoplasmic Reticulum Membrane => Mitochondrial membrane
PC(18:3(6Z,9Z,12Z)/18:3(9Z,12Z,15Z)): Endoplasmic Reticulum Membrane <=> Mitochondrial membrane
PE(18:3(6Z,9Z,12Z)/18:4(6Z,9Z,12Z,15Z)): Mitochondrial Inner Membrane => Mitochondrial membrane
PE(18:3(6Z,9Z,12Z)/18:4(6Z,9Z,12Z,15Z)): Endoplasmic Reticulum Membrane => Mitochondrial membrane
PC(18:3(6Z,9Z,12Z)/18:4(6Z,9Z,12Z,15Z)): Endoplasmic Reticulum Membrane <=> Mitochondrial membrane
PE(18:3(6Z,9Z,12Z)/20:0): Mitochondrial Inner Membrane => Mitochondrial membrane
PE(18:3(6Z,9Z,12Z)/20:0): Endoplasmic Reticulum Membrane => Mitochondrial membrane
PC(18:3(6Z,9Z,12Z)/20:0): Endoplasmic Reticulum Membrane <=> Mitochondrial membrane
PE(18:3(6Z,9Z,12Z)/20:1(11Z)): Mitochondrial Inner Membrane => Mitochondrial membrane
PE(18:3(6Z,9Z,12Z)/20:1(11Z)): Endoplasmic Reticulum Membrane => Mitochondrial membrane
PC(18:3(6Z,9Z,12Z)/20:1(11Z)): Endoplasmic Reticulum Membrane <=> Mitochondrial membrane
PE(18:3(6Z,9Z,12Z)/20:2(11Z,14Z)): Mitochondrial Inner Membrane => Mitochondrial membrane
PE(18:3(6Z,9Z,12Z)/20:2(11Z,14Z)): Endoplasmic Reticulum Membrane => Mitochondrial membrane
PC(18:3(6Z,9Z,12Z)/20:2(11Z,14Z)): Endoplasmic Reticulum Membrane <=> Mitochondrial membrane
PE(18:3(6Z,9Z,12Z)/20:3(5Z,8Z,11Z)): Mitochondrial Inner Membrane => Mitochondrial membrane
PE(18:3(6Z,9Z,12Z)/20:3(5Z,8Z,11Z)): Endoplasmic Reticulum Membrane => Mitochondrial membrane
PC(18:3(6Z,9Z,12Z)/20:3(5Z,8Z,11Z)): Endoplasmic Reticulum Membrane <=> Mitochondrial membrane
PE(18:3(6Z,9Z,12Z)/20:3(8Z,11Z,14Z)): Mitochondrial Inner Membrane => Mitochondrial membrane
PE(18:3(6Z,9Z,12Z)/20:3(8Z,11Z,14Z)): Endoplasmic Reticulum Membrane => Mitochondrial membrane
PC(18:3(6Z,9Z,12Z)/20:3(8Z,11Z,14Z)): Endoplasmic Reticulum Membrane <=> Mitochondrial membrane
PE(18:3(6Z,9Z,12Z)/20:4(5Z,8Z,11Z,14Z)): Mitochondrial Inner Membrane => Mitochondrial membrane
PE(18:3(6Z,9Z,12Z)/20:4(5Z,8Z,11Z,14Z)): Endoplasmic Reticulum Membrane => Mitochondrial membrane
PC(18:3(6Z,9Z,12Z)/20:4(5Z,8Z,11Z,14Z)): Endoplasmic Reticulum Membrane <=> Mitochondrial membrane
PE(18:3(6Z,9Z,12Z)/20:4(8Z,11Z,14Z,17Z)): Mitochondrial Inner Membrane => Mitochondrial membrane
PE(18:3(6Z,9Z,12Z)/20:4(8Z,11Z,14Z,17Z)): Endoplasmic Reticulum Membrane => Mitochondrial membrane
PC(18:3(6Z,9Z,12Z)/20:4(8Z,11Z,14Z,17Z)): Endoplasmic Reticulum Membrane <=> Mitochondrial membrane
PE(18:3(6Z,9Z,12Z)/20:5(5Z,8Z,11Z,14Z,17Z)): Mitochondrial Inner Membrane => Mitochondrial membrane
PE(18:3(6Z,9Z,12Z)/20:5(5Z,8Z,11Z,14Z,17Z)): Endoplasmic Reticulum Membrane => Mitochondrial membrane
PC(18:3(6Z,9Z,12Z)/20:5(5Z,8Z,11Z,14Z,17Z)): Endoplasmic Reticulum Membrane <=> Mitochondrial membrane
PE(18:3(6Z,9Z,12Z)/22:0): Mitochondrial Inner Membrane => Mitochondrial membrane
PE(18:3(6Z,9Z,12Z)/22:0): Endoplasmic Reticulum Membrane => Mitochondrial membrane
PC(18:3(6Z,9Z,12Z)/22:0): Endoplasmic Reticulum Membrane <=> Mitochondrial membrane
PE(18:3(6Z,9Z,12Z)/22:1(13Z)): Mitochondrial Inner Membrane => Mitochondrial membrane
PE(18:3(6Z,9Z,12Z)/22:1(13Z)): Endoplasmic Reticulum Membrane => Mitochondrial membrane
PC(18:3(6Z,9Z,12Z)/22:1(13Z)): Endoplasmic Reticulum Membrane <=> Mitochondrial membrane
PE(18:3(6Z,9Z,12Z)/22:2(13Z,16Z)): Mitochondrial Inner Membrane => Mitochondrial membrane
PE(18:3(6Z,9Z,12Z)/22:2(13Z,16Z)): Endoplasmic Reticulum Membrane => Mitochondrial membrane
PC(18:3(6Z,9Z,12Z)/22:2(13Z,16Z)): Endoplasmic Reticulum Membrane <=> Mitochondrial membrane
PE(18:3(6Z,9Z,12Z)/22:4(7Z,10Z,13Z,16Z)): Mitochondrial Inner Membrane => Mitochondrial membrane
PE(18:3(6Z,9Z,12Z)/22:4(7Z,10Z,13Z,16Z)): Endoplasmic Reticulum Membrane => Mitochondrial membrane
PC(18:3(6Z,9Z,12Z)/22:4(7Z,10Z,13Z,16Z)): Endoplasmic Reticulum Membrane <=> Mitochondrial membrane
PE(18:3(6Z,9Z,12Z)/22:5(4Z,7Z,10Z,13Z,16Z)): Mitochondrial Inner Membrane => Mitochondrial membrane
PE(18:3(6Z,9Z,12Z)/22:5(4Z,7Z,10Z,13Z,16Z)): Endoplasmic Reticulum Membrane => Mitochondrial membrane
PC(18:3(6Z,9Z,12Z)/22:5(4Z,7Z,10Z,13Z,16Z)): Endoplasmic Reticulum Membrane <=> Mitochondrial membrane
PE(18:3(6Z,9Z,12Z)/22:5(7Z,10Z,13Z,16Z,19Z)): Mitochondrial Inner Membrane => Mitochondrial membrane
PE(18:3(6Z,9Z,12Z)/22:5(7Z,10Z,13Z,16Z,19Z)): Endoplasmic Reticulum Membrane => Mitochondrial membrane
PC(18:3(6Z,9Z,12Z)/22:5(7Z,10Z,13Z,16Z,19Z)): Endoplasmic Reticulum Membrane <=> Mitochondrial membrane
PE(18:3(6Z,9Z,12Z)/22:6(4Z,7Z,10Z,13Z,16Z,19Z)): Mitochondrial Inner Membrane => Mitochondrial membrane
PE(18:3(6Z,9Z,12Z)/22:6(4Z,7Z,10Z,13Z,16Z,19Z)): Endoplasmic Reticulum Membrane => Mitochondrial membrane
PC(18:3(6Z,9Z,12Z)/22:6(4Z,7Z,10Z,13Z,16Z,19Z)): Endoplasmic Reticulum Membrane <=> Mitochondrial membrane
PE(18:3(6Z,9Z,12Z)/24:0): Mitochondrial Inner Membrane => Mitochondrial membrane
PE(18:3(6Z,9Z,12Z)/24:0): Endoplasmic Reticulum Membrane => Mitochondrial membrane
PC(18:3(6Z,9Z,12Z)/24:0): Endoplasmic Reticulum Membrane <=> Mitochondrial membrane
PE(18:3(6Z,9Z,12Z)/24:1(15Z)): Mitochondrial Inner Membrane => Mitochondrial membrane
PE(18:3(6Z,9Z,12Z)/24:1(15Z)): Endoplasmic Reticulum Membrane => Mitochondrial membrane
PC(18:3(6Z,9Z,12Z)/24:1(15Z)): Endoplasmic Reticulum Membrane <=> Mitochondrial membrane
PE(18:3(9Z,12Z,15Z)/18:3(9Z,12Z,15Z)): Mitochondrial Inner Membrane => Mitochondrial membrane
PE(18:3(9Z,12Z,15Z)/18:3(9Z,12Z,15Z)): Endoplasmic Reticulum Membrane => Mitochondrial membrane
PC(18:3(9Z,12Z,15Z)/18:3(9Z,12Z,15Z)): Endoplasmic Reticulum Membrane <=> Mitochondrial membrane
PE(18:3(9Z,12Z,15Z)/18:4(6Z,9Z,12Z,15Z)): Mitochondrial Inner Membrane => Mitochondrial membrane
PE(18:3(9Z,12Z,15Z)/18:4(6Z,9Z,12Z,15Z)): Endoplasmic Reticulum Membrane => Mitochondrial membrane
PC(18:3(9Z,12Z,15Z)/18:4(6Z,9Z,12Z,15Z)): Endoplasmic Reticulum Membrane <=> Mitochondrial membrane
PE(18:3(9Z,12Z,15Z)/20:0): Mitochondrial Inner Membrane => Mitochondrial membrane
PE(18:3(9Z,12Z,15Z)/20:0): Endoplasmic Reticulum Membrane => Mitochondrial membrane
PC(18:3(9Z,12Z,15Z)/20:0): Endoplasmic Reticulum Membrane <=> Mitochondrial membrane
PE(18:3(9Z,12Z,15Z)/20:1(11Z)): Mitochondrial Inner Membrane => Mitochondrial membrane
PE(18:3(9Z,12Z,15Z)/20:1(11Z)): Endoplasmic Reticulum Membrane => Mitochondrial membrane
PC(18:3(9Z,12Z,15Z)/20:1(11Z)): Endoplasmic Reticulum Membrane <=> Mitochondrial membrane
PE(18:3(9Z,12Z,15Z)/20:2(11Z,14Z)): Mitochondrial Inner Membrane => Mitochondrial membrane
PE(18:3(9Z,12Z,15Z)/20:2(11Z,14Z)): Endoplasmic Reticulum Membrane => Mitochondrial membrane
PC(18:3(9Z,12Z,15Z)/20:2(11Z,14Z)): Endoplasmic Reticulum Membrane <=> Mitochondrial membrane
PE(18:3(9Z,12Z,15Z)/20:3(5Z,8Z,11Z)): Mitochondrial Inner Membrane => Mitochondrial membrane
PE(18:3(9Z,12Z,15Z)/20:3(5Z,8Z,11Z)): Endoplasmic Reticulum Membrane => Mitochondrial membrane
PC(18:3(9Z,12Z,15Z)/20:3(5Z,8Z,11Z)): Endoplasmic Reticulum Membrane <=> Mitochondrial membrane
PE(18:3(9Z,12Z,15Z)/20:3(8Z,11Z,14Z)): Mitochondrial Inner Membrane => Mitochondrial membrane
PE(18:3(9Z,12Z,15Z)/20:3(8Z,11Z,14Z)): Endoplasmic Reticulum Membrane => Mitochondrial membrane
PC(18:3(9Z,12Z,15Z)/20:3(8Z,11Z,14Z)): Endoplasmic Reticulum Membrane <=> Mitochondrial membrane
PE(18:3(9Z,12Z,15Z)/20:4(5Z,8Z,11Z,14Z)): Mitochondrial Inner Membrane => Mitochondrial membrane
PE(18:3(9Z,12Z,15Z)/20:4(5Z,8Z,11Z,14Z)): Endoplasmic Reticulum Membrane => Mitochondrial membrane
PC(18:3(9Z,12Z,15Z)/20:4(5Z,8Z,11Z,14Z)): Endoplasmic Reticulum Membrane <=> Mitochondrial membrane